A compound

## Properties
- Formula: C19H20O6
- Exact mass: 344.1260
- Mol weight: 344.36

Name of this compound: Echinone
KEGG compound C10338
Also called: 6-((1S)-1-(Acetyloxy)-4-methyl-3-pentenyl)-8-hydroxy-5-methoxy-1,4-naphthalenedione

## Cross-references
- CAS: 80348-65-8
- PubChem: 12524
- ChEBI: 4748
- KNApSAcK: C00002820
- NIKKAJI: J185.426G
